Imam2011_RhodobacterSphaeroides_MetabolicNetwork (BioModels MODEL1106220000): Sulfolipid biosynthesis
Organism: Cereibacter sphaeroides
2 reactions and 3 genes.

reaction | equation | compartment | EC | gene rule | PMID
UDP-sulfoquinovose synthase | UDP-glucose + Sulfite + H <-> UDP-6-sulfoquinovose + H2O | cytosol | - | RSP_2569 | -
SQDG synthase | UDP-6-sulfoquinovose + 1,2-Diacyl-sn-glycerol <-> Sulfoquinovosyldiacylglycerol + UDP + 2 H | cytosol | - | RSP_2567 and RSP_2568 | -

Genes: RSP_2569, RSP_2567, RSP_2568